sodium sulfide
Mus musculus, Comparative Toxicogenomics Database, MeSH C033479

Interactions in context:
- Fatty Acids, Omega-3 inhibits the reaction [[Hydrogen Sulfide results in increased abundance of sodium sulfide] which results in decreased expression of CLDN11 protein] (PMID 33068716)
- [Hydrogen Sulfide results in increased abundance of sodium sulfide] which results in decreased expression of CLDN11 protein (PMID 33068716)
- [Hydrogen Sulfide results in increased abundance of sodium sulfide] which results in decreased expression of CLDN5 mRNA (PMID 33068716)
- [Hydrogen Sulfide results in increased abundance of sodium sulfide] which results in decreased expression of CLDN5 protein (PMID 33068716)
- Fatty Acids, Omega-3 inhibits the reaction [[Hydrogen Sulfide results in increased abundance of sodium sulfide] which results in decreased expression of CTNNB1 mRNA] (PMID 33068716)
- [Hydrogen Sulfide results in increased abundance of sodium sulfide] which results in decreased expression of CTNNB1 mRNA (PMID 33068716)
- Fatty Acids, Omega-3 inhibits the reaction [[Hydrogen Sulfide results in increased abundance of sodium sulfide] which results in decreased expression of GJA1 mRNA] (PMID 33068716)
- [Hydrogen Sulfide results in increased abundance of sodium sulfide] which results in decreased expression of GJA1 mRNA (PMID 33068716)
- Fatty Acids, Omega-3 inhibits the reaction [[Hydrogen Sulfide results in increased abundance of sodium sulfide] which results in decreased expression of OCLN protein] (PMID 33068716)
- [Hydrogen Sulfide results in increased abundance of sodium sulfide] which results in decreased expression of OCLN protein (PMID 33068716)
- 4-(4-fluorophenyl)-2-(4-hydroxyphenyl)-5-(4-pyridyl)imidazole inhibits the reaction [[Hydrogen Sulfide results in increased abundance of sodium sulfide] which results in decreased expression of TJP1 protein] (PMID 33068716)
- Fatty Acids, Omega-3 inhibits the reaction [[Hydrogen Sulfide results in increased abundance of sodium sulfide] which results in decreased expression of TJP1 mRNA] (PMID 33068716)
- Fatty Acids, Omega-3 inhibits the reaction [[Hydrogen Sulfide results in increased abundance of sodium sulfide] which results in decreased expression of TJP1 protein] (PMID 33068716)
- [Hydrogen Sulfide results in increased abundance of sodium sulfide] which results in decreased expression of TJP1 mRNA (PMID 33068716)
- [Hydrogen Sulfide results in increased abundance of sodium sulfide] which results in decreased expression of TJP1 protein (PMID 33068716)
- Fatty Acids, Omega-3 inhibits the reaction [[Hydrogen Sulfide results in increased abundance of sodium sulfide] which results in decreased expression of VCL mRNA] (PMID 33068716)
- [Hydrogen Sulfide results in increased abundance of sodium sulfide] which results in decreased expression of VCL mRNA (PMID 33068716)

Effects on cell and tissue processes:
- sodium sulfide affects the reaction [[[Dexamethasone co-treated with 1-Methyl-3-isobutylxanthine co-treated with INS1 protein] results in increased fat cell differentiation] which affects the expression of FABP4 mRNA], in 3T3-L1 Cells (PMID 31154084)
- sodium sulfide affects the reaction [[[Dexamethasone co-treated with 1-Methyl-3-isobutylxanthine co-treated with INS1 protein] results in increased fat cell differentiation] which affects the expression of FASN mRNA], in 3T3-L1 Cells (PMID 31154084)
- sodium sulfide affects the reaction [[[Dexamethasone co-treated with 1-Methyl-3-isobutylxanthine co-treated with INS1 protein] results in increased fat cell differentiation] which affects the expression of PPARG mRNA], in 3T3-L1 Cells (PMID 31154084)
- sodium sulfide affects the reaction [[[Dexamethasone co-treated with 1-Methyl-3-isobutylxanthine co-treated with INS1 protein] results in increased fat cell differentiation] which affects the expression of SLC2A4 mRNA], in 3T3-L1 Cells (PMID 31154084)
- sodium sulfide promotes the reaction [[[Dexamethasone co-treated with 1-Methyl-3-isobutylxanthine co-treated with INS1 protein] results in increased fat cell differentiation] which results in increased abundance of Hydrogen Sulfide], in 3T3-L1 Cells (PMID 31154084)
- sodium sulfide promotes the reaction [[[Dexamethasone co-treated with 1-Methyl-3-isobutylxanthine co-treated with INS1 protein] results in increased fat cell differentiation] which results in increased expression of ADIPOQ mRNA], in 3T3-L1 Cells (PMID 31154084)
- Fatty Acids, Omega-3 inhibits the reaction [[Hydrogen Sulfide results in increased abundance of sodium sulfide] which affects spermatogenesis], in Semen (PMID 33068716)
- [Hydrogen Sulfide results in increased abundance of sodium sulfide] which results in decreased spermatogenesis, in Semen (PMID 33068716)
- Fatty Acids, Omega-3 inhibits the reaction [[Hydrogen Sulfide results in increased abundance of sodium sulfide] which results in decreased sperm motility], in Semen (PMID 33068716)
- [Hydrogen Sulfide results in increased abundance of sodium sulfide] which affects sperm motility, in Semen (PMID 33068716)
- Fatty Acids, Omega-3 inhibits the reaction [[[Hydrogen Sulfide results in increased abundance of sodium sulfide] which affects testosterone biosynthetic process] which results in decreased abundance of Testosterone], in Serum (PMID 33068716)
- [Hydrogen Sulfide results in increased abundance of sodium sulfide] which affects testosterone biosynthetic process, in Serum (PMID 33068716)
- [[Hydrogen Sulfide results in increased abundance of sodium sulfide] which affects testosterone biosynthetic process] which results in decreased abundance of Testosterone, in Serum (PMID 33068716)
